Candidate Homo sapiens genes, from OCR of the figure and alias matching: TRBV20OR9-2, TRA, TRB, TRD, TRG, IFNAR1, IFNAR2, ZC3HAV1, ZAP70, ATP8A2, PDE4A, PDE4B, PDE4C, PDE4D, RASA1, RGS6, EPHB2, MAPK1, MAPK3, IFNA1, ALDH7A1, PDE2A, PDE9A, PDE10A, PDE11A, PDE1A, PDE1B, PDE1C, PDE3A, PDE3B, PDE6A, PDE6B, PDE6C, PDE7A, PDE7B, PDE8A, PDE8B

Caption: Figure 1. Interferon α signaling interferes with the TCR-dependent production of cAMP in regulatory T cells. (A) T-cell receptor (TCR) signaling causes an increase in the intracellular pool of cyclic adenosine monophosphate (cAMP) of regulatory T cells, as well as the transmission of cAMP via gap junctions to responder cells. In natural killer (NK) cells or effector T lymphocytes targeted by Tregs, cAMP limits effector functions by a hitherto undefined mechanism. (B) The binding of interferon α (IFNα) to its receptor activates the MEK-ERK signaling pathway, probably via the JAK-STAT axis. Activated ERK in turn stimulates the enzymatic activity of short phosphodiesterase 4 isoforms predominantly expressed in T cells, namely, PDE4B and PDE4D, resulting in a decrease in intracellular (and hence transmittable) cAMP. (C) Blocking the MEK-ERK signaling pathway or the enzymatic activity of PDE4 with specific inhibitors counteracts the ability of IFNα to repress cAMP production and hence restores the immunosuppressive functions of Tregs.
Paper: Interferon α interferes with immunological tolerance. Christian Becker, et al. Oncoimmunology. 2013 Dec 1;2(12):e27528. PMC3926876, F1
Pathway figure: Interferon A interferes with immunological tolerance
